# HexR regulon

Organism: Shewanella woodyi ATCC 51908
Source: RegPrecise 3
Regulator type: Transcription factor
Regulation mode: repressor (activator)
Size: 20 genes in 14 operons
Method: comparative genomics reconstruction; positions are relative to the first gene's start codon

Regulated operons:
- adhE. Site: ACGTTATTTAATTACAT at -146 (score 4.6). Genes: adhE (Swoo_2241): Alcohol dehydrogenase (EC 1.1.1.1).
- phk. Site: TTGTAATAAAATTACAA at -75 (score 5.8). Genes: phk (Swoo_1282): Xylulose-5-phosphate phosphoketolase (EC 4.1.2.9).
- SO1118. Site: TTGTAATAAACTTTCAG at -195 (score 4.7). Genes: SO1118 (Swoo_3601): hypothetical protein.
- nupC. Site: CTGAAATTAAACTTCAA at -124 (score 4.4). Genes: nupC (Swoo_3551): nucleoside transporter, NupC family.
- deoA-deoB-deoD. Site: ATGTAGTAAATTTACAT at -108 (score 4.9). Genes: deoA (Swoo_3548): Thymidine phosphorylase (EC 2.4.2.4); deoB (Swoo_3547): Phosphopentomutase (EC 5.4.2.7); deoD (Swoo_3546): Purine nucleoside phosphorylase (EC 2.4.2.1).
- aceB. Site: ATCTAATTTAATTACGT at -380 (score 4.6). Genes: aceB (Swoo_1528): Malate synthase (EC 2.3.3.9).
- gnd. Site: TAGTAATTAACTTACCA at -239 (score 4.6). Genes: gnd (Swoo_3220): 6-phosphogluconate dehydrogenase, decarboxylating (EC 1.1.1.44).
- hexR. Sites: TTGTAATATAACAACAG at -248 (score 5); TTGTGATTAAATTACTA at -150 (score 4.8). Genes: hexR (Swoo_2540): Central carbohydrate metabolism transcription regulator HexR, RpiR family.
- gapA2. Site: TGGTAATTTTACTACCA at -51 (score 4.6). Genes: gapA2 (Swoo_2393): glyceraldehyde-3-phosphate dehydrogenase, type I.
- zwf-pgl-edd-eda. Sites: TAGTAATTTAATCACAA at -175 (score 4.8); CTGTTGTTATATTACAA at -77 (score 5). Genes: zwf (Swoo_2539): Glucose-6-phosphate 1-dehydrogenase (EC 1.1.1.49); pgl (Swoo_2538): 6-phosphogluconolactonase (EC 3.1.1.31), eukaryotic type; edd (Swoo_2537): Phosphogluconate dehydratase (EC 4.2.1.12); eda (Swoo_2536): 2-dehydro-3-deoxyphosphogluconate aldolase (EC 4.1.2.14).
- pykA. Site: TTGTAATTTTCCTACAA at -76 (score 5.1). Genes: pykA (Swoo_2541): Pyruvate kinase (EC 2.7.1.40).
- ppsA. Site: TAGTAATAAAATTACAA at -114 (score 5.5). Genes: ppsA (Swoo_2715): Phosphoenolpyruvate synthase (EC 2.7.9.2).
- tal-pgi. Site: CTGTAATTTTTTTTCAT at -104 (score 4.6). Genes: tal (Swoo_1280): transaldolase; pgi (Swoo_1279): Glucose-6-phosphate isomerase (EC 5.3.1.9).
- gapB. Site: TGCTAATAAAATTACAA at -179 (score 4.9). Genes: gapB (Swoo_2395): NADPH-dependent glyceraldehyde-3-phosphate dehydrogenase (EC 1.2.1.13).

Biological process: Central carbohydrate metabolism
Effector: 2-keto-3-deoxy-6-phosphogluconate
Regulator family: RpiR
Regulator locus tag: Swoo_2540
Regulog: HexR - Shewanellaceae
